EC 3.4.23.1: pepsin A (BRENDA) (part 1 of 5)
Reaction: Preferential cleavage: hydrophobic, preferably aromatic, residues in P1 and P1' positions. Cleaves Phe1-/-Val, Gln4-/-His, Glu13-/-Ala, Ala14-/-Leu, Leu15-/-Tyr, Tyr16-/-Leu, Gly23-/-Phe, Phe24-/-Phe and Phe25-/-Tyr bonds in the B chain of insulin
Class: Hydrolases > Acting on peptide bonds (peptidases) > Aspartic endopeptidases
Synonyms: pepsin, lactated pepsin, pepsin fortior, fundus-pepsin, elixir lactate of pepsin, P I, lactated pepsin elixir, pepsin R, EC 3.4.4.1, pepsin D, Pepsin I/II, Aspartic proteinase, PG1, PG2, P-III, pepsins A1, pepsins A2, pepsin A, pepsin 1, shewasin A, pepsinogen A, shewasin D, pepsinogen/PAG-Like, pep/PAG-L, pepsin A2, pepsin A1, PG1-1, PG2-2, P-Ia, P-Ib, P-II

Protein in Sus scrofa: studied in [Lin 1995, Fruton 1971, Ryle 1984, Cooper 1990, Dunn 1984, Rajagopalan 1966, Inouye 1967, Bohak 1969, Hunkapiller 1972, Moravek 1973, Abu-Erreish 1974, Pohl 1984, Sielecki 1990, Lin 1989, Shintani 1997, Chen 1975, Marciniszyn 1975, Tanaka 1998, James 1986, Petersen 1998, Okoniewska 2000, Campos 2003, Frydlova 2004, Ng 2000, Tanaka 2001]; studied in [Galea 2000, Kesavulu 2005, Ticu 2004, Carlsen 2004, Zhu 2006, Dee 2006, Sinkovits 2007, Frydlova 2008, Simon 2007, Kageyama 2010, Filuszova 2009, Dee 2010, Dee 2009, Emmambux 2009, de Luis 2010, Benjakul 2010, Dee 2011, Kubota 2010, Qian 2017, Miura 2016, Luo 2018, Li 2018, Ying 2015, He 2016, Qian 2016]; studied in [Xiang 2016, Jones 2016, Mune Mune 2017, Elbarbary 2019, Gtari 2017, Wang 2017, Li 2015]; pepsin D [Lee 1967]; expression in Pichia pastoris [Yoshimasu 2004]; commercial preparation [Takagi 2005]; commercial preparation; commercial preparation from Sigma, P6887 [Kopper 2004]; PGA (P00791) [Li 2016, Zeng 2015]
Natural substrates and products in Sus scrofa: Proteins + H2O -> ? (preferential cleavage: Phe-, Leu-) [Fruton 1971, Lee 1967]; Proteins + H2O -> ? (low specificity) [Lee 1967]; the enzyme prefers both hydrophobic/aromatic residues and charged residues at the P'1 sites of substrates. The enzyme prefers some hydrophobic residues such as Leu, Val, Ala and Met [Miura 2016]; curcumin + H2O -> ? (i.e. diferuloylmethane) [Ying 2015]
Substrates and products in Sus scrofa: benzyloxycarbonyl-His-Phe(NO2)-beta-phenyl-L-lactyl-O-methyl ester + H2O -> benzyloxycarbonyl-His-Phe(NO2) + phenyl-L-lactyl-O-methyl ester [Fruton 1971, Inouye 1967]; Hemoglobin + H2O -> ? [Fruton 1971, Bohak 1969, Shintani 1997, Kageyama 2010]; transpeptidation reactions [Fruton 1971]; absolute requirement for L-enantiomer in both the X and Y position of substrate [Fruton 1971]; condensation reaction: pH 4, high substrate concentrations, oligopeptides converted to polymeric products [Fruton 1971]; side chain specificity [Fruton 1971]; organic sulfites [Fruton 1971]; acetyl-L-phenylalanyl-L-diiodotyrosine + H2O -> acetyl-L-phenylalanine + L-diiodotyrosine [Ryle 1984, Lee 1967, Bohak 1969]; benzyloxycarbonyl-Gly-Ala-(4-nitro)Phe-Trp-NHCH2CH2OH + H2O -> ? [Ryle 1984]; benzyloxycarbonyl-His-(4-nitro)Phe-Phe-OMet + H2O -> ? [Ryle 1984]; benzyloxycarbonyl-His-Phe-Trp-OEt + H2O -> ? [Ryle 1984]; Phe-Gly-His-(4-nitro)Phe-Phe-Ala-Phe-OMe + H2O -> ? [Ryle 1984]; Pro-Thr-Glu-Phe-(4-nitro)Phe-Arg-Leu + H2O -> ? [Ryle 1984]; insulin + H2O -> ? (B-chain of oxidized insulin) [Lee 1967]; benzyloxycarbonyl-His-Phe-Phe-NH2 + H2O -> ? [Inouye 1967]; benzyloxycarbonyl-His-Phe-Phe-O-ethyl ester + H2O -> ? [Inouye 1967]; benzyloxycarbonyl-His-Phe-Phe-O-methyl ester + H2O -> ? [Inouye 1967]; benzyloxycarbonyl-His-Trp-Phe-O-methyl ester + H2O -> ? [Inouye 1967]; benzyloxycarbonyl-His-Tyr-Phe-O-methyl ester + H2O -> ? [Inouye 1967]; preference for hydrophobic L-amino acid residues on both sides of X-Y bond in benzyloxycarbonyl-L-histidyl-X-Y-OR [Inouye 1967]; N-trifluoroacetyl aromatic L-amino acids + H2O -> ? [Hunkapiller 1972]; acetyl-Ala-Ala-Lys-Phe(4-NO2)-Ala-Ala-NH2 + H2O -> ? [Shintani 1997]; Pro-Thr-Glu-Lys-Phe(4-NO2)-Arg-Leu-NH2 + H2O -> ? [Shintani 1997]; Pro-Thr-Glu-Phe-Phe(4-NO2)-Arg-Leu + H2O -> ? [Shintani 1997]; Leu-Ser-Phe(NO2)-Nle-Ala-Leu + H2O -> ? [Tanaka 1998]; Lys-Pro-Ala-Glu-Phe-Phe(4NO2)-Ala-Leu + H2O -> ? [Tanaka 1998]; milk clotting activity [Tanaka 1998]; Leu-Ser-Phe(p-NO2)-Nle-Ala-Leu + H2O -> ? [Okoniewska 2000]; Lys-Pro-Ala-Glu-Phe-Phe(p-NO2)-Ala-Leu + H2O -> ? [Okoniewska 2000]; the active site of pepsin is formed in the intermediate conformation dominant at mildly acidic pH [Campos 2003]; KPAEFF(NO2)AL + H2O -> ? [Tanaka 2001, Sinkovits 2007]; LSF(NO2)-Nle-AL + H2O -> ? [Tanaka 2001]; KPIEF(NO2)RL + H2O -> ? [Galea 2000]; KPIKF(NO2)RL + H2O -> ? [Galea 2000]; KPILF(NO2)RL + H2O -> ? [Galea 2000]; KPIQF(NO2)RL + H2O -> ? [Galea 2000]
Substrates and products in Sus scrofa: KPPEF(NO2)RL + H2O -> ? [Galea 2000]; SGGYDLSFLPQPPQE + H2O -> ? (predominant cleavage of the peptide corresponding to the carboxy-terminal telopeptide region of bovine type I collagen alpha1 chain at Asp-Leu, Leu-Ser and Phe-Leu and at a significant lower rate at Ser-Phe) [Galea 2000]; L-Lys-L-Pro-L-Ala-L-Glu-L-Phe-L-Phe(NO2)-L-Ala-L-Leu + H2O -> ? [Yoshimasu 2004]; metmyoglobin + H2O -> ? (product: treatment with pepsin at pH 4.0 results in lowering the (pseudo)peroxidase activity of metmyoglobin both at physiological pH and at meat pH, leading to strongly enhanced prooxidative effect of mildly proteolyzed metmyoglobin on lipid oxidation) [Carlsen 2004]; KPAEFF(NO2)-AL + H2O -> ? [Dee 2006]; detailed study on the interaction of porcine pepsin A with derivatives of aromatic amino acids immobilized via a carboxyl or amino group to Sepharose activated with divinyl sulfone [Frydlova 2008]; AFPLEFEREL + H2O -> AFPLEF + EREL [Kageyama 2010]; AFPLEFFREL + H2O -> AFPLEF + FREL [Kageyama 2010]; AFPLEFIREL + H2O -> AFPLEF + IREL [Kageyama 2010]; dynorphin A (1-7) + H2O -> ? [Kageyama 2010]; HPHLSFMAI + H2O -> HPHLSF + Met-Ala-Ile + ? (best substrate) [Kageyama 2010]; KPAEFFRL + H2O -> KPAEF + FRL [Kageyama 2010, Miura 2016]; KYSSWYVAL + H2O -> KYSSW + YVAL [Kageyama 2010]; pepsin A strongly prefers a hydrophobic/aromatic residue at P1 in any type of peptide [Kageyama 2010]; NT/NMN (142-151) + H2O -> KIPYIL + KRQL [Kageyama 2010]; POMC (165-174) + H2O -> AFPLE + FKREL [Kageyama 2010]; substance P + H2O -> RPKPQQF + FGLM [Kageyama 2010]; Hemoglobin + H2O -> ? (product: TCA-soluble peptides) [Filuszova 2009]; Lys-Pro-Ala-Glu-Phe-Phe(NO2)-Ala-Leu + H2O -> ? [Dee 2010, Dee 2009]; MOCAc-Ala-Pro-Ala-Lys-Phe-Phe-Arg-Leu-Lys(Dnp)-NH2 + H2O -> ? [Dee 2010]; digestibility of maize and sorghum proteins without and after heat-treatment [Emmambux 2009]; Cry1A(b) protein + H2O -> ? (from transgenic maize or from Bacillus thuringiensis) [de Luis 2010]; solubilization of collagens from the skin of Priacanthus tayenus and Priacanthus macracanthus [Benjakul 2010]; 2 pQLSK-(7-methoxycoumarin-4-yl)-GYDEKSTGISK-[Nepsilon-(2,4-dinitrophenyl)]-P-NH2 + 2 H2O -> pQLSK-(7-methoxycoumarin-4-yl)-GYDEKSTG + ISK-[Nepsilon-(2,4-dinitrophenyl)]-P-NH2 + pQLSK-(7-methoxycoumarin-4-yl)-GY + DEKSTGISK-[Nepsilon-(2,4-dinitrophenyl)]-P-NH2 [Qian 2017]; bovine type I collagen alpha1 chain + H2O -> pQLSYGY + pQLSYGYDEKSTG (the enzyme preferentially cleaves Tyr6-Asp7 and less preferentially Gly12-Ile13) [Qian 2017]
Substrates and products in Sus scrofa: KPAEFRRL + H2O -> KPAEF + RRL [Miura 2016]; KPAQFFRL + H2O -> KPAQF + FRL (best substrate) [Miura 2016]; benzyloxycarbonyl-Gly-Gly-Phe-Phe 3-(4-pyridyl)propyl ester + H2O -> benzyloxycarbonyl-Gly-Gly-Phe + Phe 3-(4-pyridyl)propyl ester [Luo 2018]; benzyloxycarbonyl-Gly-Phe-Phe 3-(4-pyridyl)propyl ester + H2O -> benzyloxycarbonyl-Gly-Phe + Phe 3-(4-pyridyl)propyl ester [Luo 2018]; benzyloxycarbonyl-Phe-Phe 3-(4-pyridyl)propyl ester + H2O -> benzyloxycarbonyl-Phe + Phe 3-(4-pyridyl)propyl ester [Luo 2018]; benzyloxycarbonyl-Phe-Phe-OEt + H2O -> benzyloxycarbonyl-Phe + Phe-OEt [Luo 2018]; Bovine serum albumin + H2O -> ? [Luo 2018]; Z-GGFF-OP4P + H2O -> benzyloxycarbonyl-GGF + Phe 3-(4-pyridyl)propyl ester [Luo 2018]; casein + H2O -> L-tyrosine + ? [Li 2018, Wang 2017]; binding study with procyanidin B3 [Li 2016]; bovine type I collagen + H2O -> ? (pepsin cleaves type I collagen at various sites in the N-terminal and in the C-terminal telopeptides) [Qian 2016]; cinnamaldehyde + 1,4-dithiane-2,5-diol -> (2R)-2-phenyl-2,5-dihydrothiophene-3-carbaldehyde (asymmetric domino thia-Michael/aldol condensation in MeCN buffer, at 30°C) [Xiang 2016]; ovine immunoglobulin G1 + H2O -> ? [Jones 2016]; ovine immunoglobulin G2 + H2O -> ? [Jones 2016]; cowpea protein + H2O -> cowpea protein hydrolysate [Mune Mune 2017]; crude cheese whey + H2O -> lactoferrin f(20-30) + beta-lactoglobulin f(14-22) + beta-lactoglobulin f(92-103) + ? (the porcine pepsin digests of crude cheese whey lead the production of the three peptides with antibacterial activity against Bacillus subtilis (lactoferrin f(20-30) and beta-lactoglobulin f(14-22)) and Escherichia coli (beta-lactoglobulin f(82-103))) [Elbarbary 2019]; Bovine hemoglobin + H2O -> ? [Zeng 2015]; (R)-(+)-2,2-dimethyl-1,3-dioxolane-4-carbaldehyde + 1,3-dihydroxypropan-2-one -> (3R,4R)-4-(2,2-dimethyl-1,3-dioxolan-4-yl)-1,3,4-trihydroxybutan-2-one (in MeCN buffer, at 30°C) [Li 2015]; 2,6-dichlorobenzaldehyde + 1-hydroxypropan-2-one -> (3R,4S)-4-(2,6-dichlorophenyl)-3,4-dihydroxybutan-2-one (in MeCN buffer, at 30°C) [Li 2015]; 2-chlorobenzaldehyde + 1-hydroxypropan-2-one -> (3R,4S)-4-(2-chlorophenyl)-3,4-dihydroxybutan-2-one (in MeCN buffer, at 30°C) [Li 2015]; 2-nitrobenzaldehyde + 1,3-dihydroxypropan-2-one -> (3R,4S)-1,3,4-trihydroxy-4-(2-nitrophenyl)butan-2-one (in MeCN buffer, at 30°C) [Li 2015]; 2-nitrobenzaldehyde + 1-hydroxypropan-2-one -> (3R,4S)-3,4-dihydroxy-4-(2-nitrophenyl)butan-2-one (in MeCN buffer, at 30°C) [Li 2015]
Substrates and products in Sus scrofa: 2-nitrobenzaldehyde + 1-methoxypropan-2-one -> (3R,4S)-4-hydroxy-3-methoxy-4-(2-nitrophenyl)butan-2-one (in MeCN buffer, at 30°C) [Li 2015]; 2-nitrobenzaldehyde + cyclohexanone -> (2S)-2-[(R)-hydroxy(2-nitrophenyl)methyl]cyclohexan-1-one (in MeCN buffer, at 30°C) [Li 2015]; 2-nitrobenzaldehyde + cyclopentanone -> (2S)-2-[(R)-hydroxy(2-nitrophenyl)methyl]cyclopentan-1-one (in MeCN buffer, at 30°C) [Li 2015]; 3-bromobenzaldehyde + 1-hydroxypropan-2-one -> (3R,4S)-4-(3-bromophenyl)-3,4-dihydroxybutan-2-one (in MeCN buffer, at 30°C) [Li 2015]; 3-methylbutanal + 1-hydroxypropan-2-one -> (3R,4S)-3,4-dihydroxy-6-methylheptan-2-one (in MeCN buffer, at 30°C) [Li 2015]; 3-nitrobenzaldehyde + 1-hydroxypropan-2-one -> (3R,4S)-3,4-dihydroxy-4-(3-nitrophenyl)butan-2-one (in MeCN buffer, at 30°C) [Li 2015]; 3-nitrobenzaldehyde + cyclohexanone -> (2S)-2-[(R)-hydroxy(3-nitrophenyl)methyl]cyclohexan-1-one (in MeCN buffer, at 30°C) [Li 2015]; 4-(trifluoromethyl)benzaldehyde + 1-hydroxypropan-2-one -> (3R,4S)-3,4-dihydroxy-4-[4-(trifluoromethyl)phenyl]butan-2-one (in MeCN buffer, at 30°C) [Li 2015]; 4-bromobenzaldehyde + 1-hydroxypropan-2-one -> (3R,4S)-4-(4-bromophenyl)-3,4-dihydroxybutan-2-one (in MeCN buffer, at 30°C) [Li 2015]; 4-bromobenzaldehyde + propan-2-one -> (4R)-4-(4-bromophenyl)-4-hydroxybutan-2-one (in MeCN buffer, at 30°C) [Li 2015]; 4-chlorobenzaldehyde + 1-(benzyloxy)propan-2-one -> (3R,4S)-3-(benzyloxy)-4-(4-chlorophenyl)-4-hydroxybutan-2-one (in MeCN buffer, at 30°C) [Li 2015]; 4-chlorobenzaldehyde + 1-hydroxypropan-2-one -> (3R,4S)-4-(4-chlorophenyl)-3,4-dihydroxybutan-2-one (in MeCN buffer, at 30°C) [Li 2015]; 4-chlorobenzaldehyde + cyclohexanone -> (2S)-2-[(R)-(4-chlorophenyl)(hydroxy)methyl]cyclohexan-1-one (in MeCN buffer, at 30°C) [Li 2015]; 4-chlorobenzaldehyde + cyclopentanone -> (2S)-2-[(R)-(4-chlorophenyl)(hydroxy)methyl]cyclopentan-1-one (in MeCN buffer, at 30°C) [Li 2015]; 4-fluorobenzaldehyde + 1-hydroxypropan-2-one -> (3R,4S)-4-(4-fluorophenyl)-3,4-dihydroxybutan-2-one (in MeCN buffer, at 30°C) [Li 2015]; 4-formylbenzonitrile + 1-hydroxypropan-2-one -> 4-[(1S,2R)-1,2-dihydroxy-3-oxobutyl]benzonitrile (in MeCN buffer, at 30°C) [Li 2015]; 4-methylbenzaldehyde + 1-hydroxypropan-2-one -> (3R,4S)-3,4-dihydroxy-4-(4-methylphenyl)butan-2-one (in MeCN buffer, at 30°C) [Li 2015]; 4-nitrobenzaldehyde + 1,3-dihydroxypropan-2-one -> (3R,4S)-1,3,4-trihydroxy-4-(4-nitrophenyl)butan-2-one (in MeCN buffer, at 30°C) [Li 2015]
Substrates and products in Sus scrofa: 4-nitrobenzaldehyde + 1-(benzyloxy)propan-2-one -> (3R,4S)-3-(benzyloxy)-4-hydroxy-4-(4-nitrophenyl)butan-2-one (in MeCN buffer, at 30°C) [Li 2015]; 4-nitrobenzaldehyde + 1-hydroxypropan-2-one -> (3R,4S)-3,4-dihydroxy-4-(4-nitrophenyl)butan-2-one (in MeCN buffer, at 30°C) [Li 2015]; 4-nitrobenzaldehyde + 1-methoxypropan-2-one -> (3R,4S)-4-hydroxy-3-methoxy-4-(4-nitrophenyl)butan-2-one (in MeCN buffer, at 30°C) [Li 2015]; 4-nitrobenzaldehyde + cyclohexanone -> (2S)-2-[(R)-hydroxy(4-nitrophenyl)methyl]cyclohexan-1-one (in MeCN buffer, at 30°C) [Li 2015]; 4-nitrobenzaldehyde + cyclopentanone -> (2S)-2-[(R)-hydroxy(4-nitrophenyl)methyl]cyclopentan-1-one (in MeCN buffer, at 30°C) [Li 2015]; 4-nitrobenzaldehyde + oxan-4-one -> (3S)-3-[(R)-hydroxy(4-nitrophenyl)methyl]oxan-4-one (in MeCN buffer, at 30°C) [Li 2015]; 4-nitrobenzaldehyde + propan-2-one -> (4R)-4-hydroxy-4-(4-nitrophenyl)butan-2-one (in MeCN buffer, at 30°C) [Li 2015]; 4-nitrobenzaldehyde + tert-butyl 4-oxopiperidine-1-carboxylate -> tert-butyl (3S)-3-[(R)-hydroxy(4-nitrophenyl)methyl]-4-oxopiperidine-1-carboxylate (in MeCN buffer, at 30°C) [Li 2015]; 4-nitrobenzaldehyde + thian-4-one -> (3S)-3-[(R)-hydroxy(4-nitrophenyl)methyl]thian-4-one (in MeCN buffer, at 30°C) [Li 2015]; benzaldehyde + 1-hydroxypropan-2-one -> (3R,4S)-3,4-dihydroxy-4-phenylbutan-2-one (in MeCN buffer, at 30°C) [Li 2015]; naphthalene-1-carbaldehyde + 1-hydroxypropan-2-one -> (3R,4S)-3,4-dihydroxy-4-(naphthalen-1-yl)butan-2-one (in MeCN buffer, at 30°C) [Li 2015]; thiophene-2-carbaldehyde + 1-hydroxypropan-2-one -> (3R,4R)-3,4-dihydroxy-4-(thiophen-2-yl)butan-2-one (in MeCN buffer, at 30°C) [Li 2015]
Activators (+) in Sus scrofa: recombinant pepsinogen is activated by lowering the pH to 3.5 at 37°C [Galea 2000]
Inhibitors (-) in Sus scrofa: amylopectin sulfate [Fruton 1971]; Bis-(beta-chloroethyl)sulfide [Fruton 1971]; imidazole (hemoglobin hydrolysis inhibited, cleavage of small synthetic peptide and ester substrates enhanced) [Fruton 1971]; KCN (similar effect as with imidazole, hemoglobin hydrolysis inhibited, cleavage of small synthetic peptide and ester substrates enhanced) [Fruton 1971]; diazoketones; ketenes [Fruton 1971]; N-bromosuccinimide [Fruton 1971]; p-bromophenylacyl bromide [Fruton 1971]; peptides (29 amino acid peptide liberated in activation of pepsinogen) [Fruton 1971]; poly-L-lysine [Fruton 1971]; Tetranitromethane (similar effect as with imidazole, haemoglobin hydrolysis inhibited, cleavage of small synthetic peptide and ester substrates enhanced) [Fruton 1971]; 1,2-epoxy-3-(4-nitrophenoxy)propane [Ryle 1984]; diazoketones [Ryle 1984]; pepstatin [Ryle 1984]; Val-D-Leu-Pro-Phe-Phe-Val-D-Leu [Pohl 1984]; PI-3 inhibitor from Ascaris suum [Petersen 1998]; pepstatin (the intermediate conformation of the enzyme binds the active site inhibitor with a strength similar to that of the native conformation) [Campos 2003]; dimethyl sulfoxide (1%, complete loss of activity) [Kesavulu 2005]; pepstatin A [Frydlova 2008, Kageyama 2010, Filuszova 2009, Dee 2011]; Val-D-Leu-Pro-Phe-Phe-Val-D-Leu (competitive) [Filuszova 2009]; prosegment K36A-mutant of pepsinogen (N-terminal, 44 residue prosegment) [Dee 2009]; prosegment of pepsinogen (N-terminal, 44 residue prosegment) [Dee 2009]; prosegment R8A-mutant of pepsinogen (N-terminal, 44 residue prosegment) [Dee 2009]; prosegment V4A-mutant of pepsinogen (N-terminal, 44 residue prosegment) [Dee 2009]; dithiothreitol [Kubota 2010]; acotiamide the activity of pepsin decreases with the increasing concentration of acotiamide (0-0.02 mM) [He 2016]; apigenin [Zeng 2015]; baicalein [Zeng 2015]; daidzein [Zeng 2015]; genistein [Zeng 2015]; kaempferol [Zeng 2015]; liquiritigenin [Zeng 2015]; luteolin [Zeng 2015]; morin [Zeng 2015]; naringenin [Zeng 2015]; quercetin [Zeng 2015]
Ki in Sus scrofa: 0.0000362 mM for prosegment of pepsinogen (pH 5.3, 25°C) [Dee 2009]; 0.0000583 mM for prosegment R8A-mutant of pepsinogen (pH 5.3, 25°C) [Dee 2009]; 0.0000824 mM for prosegment V4A-mutant of pepsinogen (pH 5.3, 25°C) [Dee 2009]; 0.0000956 mM for prosegment K36A-mutant of pepsinogen (pH 5.3, 25°C) [Dee 2009]; 0.0000000457 mM for pepstatin A (at 25°C, pH not specified in the publication) [Dee 2011]
IC50 in Sus scrofa: 0.0309 mM for quercetin (at pH 2.0 and 37°C) [Zeng 2015]; 0.0374 mM for kaempferol (at pH 2.0 and 37°C) [Zeng 2015]; 0.0531 mM for apigenin (at pH 2.0 and 37°C) [Zeng 2015]; 0.0585 mM for luteolin (at pH 2.0 and 37°C) [Zeng 2015]; 0.0609 mM for baicalein (at pH 2.0 and 37°C) [Zeng 2015]; 0.0628 mM for liquiritigenin (at pH 2.0 and 37°C) [Zeng 2015]; 0.0642 mM for morin (at pH 2.0 and 37°C) [Zeng 2015]; 0.0732 mM for naringenin (at pH 2.0 and 37°C) [Zeng 2015]; 0.0981 mM for genistein (at pH 2.0 and 37°C) [Zeng 2015]; 0.1059 mM for daidzein (at pH 2.0 and 37°C) [Zeng 2015]
KM in Sus scrofa: 0.18 mM for benzyloxycarbonyl-His-Phe-Phe-O-ethyl ester [Inouye 1967]; 0.25 mM for benzyloxycarbonyl-His-Trp-Phe-O-methyl ester [Inouye 1967]; 0.37 mM for benzyloxycarbonyl-His-Phe-Phe-O-methyl ester [Inouye 1967]; 0.49 mM for benzyloxycarbonyl-His-Phe-Phe-NH2 [Inouye 1967]; 0.68 mM for benzyloxycarbonyl-His-Tyr-Phe-O-methyl ester [Inouye 1967]; pH-dependence of Km-value of N-trifluoroacetyl aromatic amino acids [Hunkapiller 1972]; 0.04 mM for Pro-Thr-Glu-Phe-Phe(4-NO2)-Arg-Leu (wild-type) [Shintani 1997]; 0.06 mM for Pro-Thr-Glu-Phe-Phe(4-NO2)-Arg-Leu (T77D/G78(S)S79 double mutant) [Shintani 1997]; 0.15 mM for Pro-Thr-Glu-Lys-Phe(4-NO2)-Arg-Leu-NH2 (T77D/G78(S)S79 double mutant) [Shintani 1997]; 0.16 mM for acetyl-Ala-Ala-Lys-Phe(4-NO2)-Ala-Ala-NH2 (T77D/G78(S)S79 double mutant) [Shintani 1997]; 0.17 mM for Pro-Thr-Glu-Phe-Phe(4-NO2)-Arg-Leu (G78(S)S79 mutant) [Shintani 1997]; 0.18 mM for Pro-Thr-Glu-Lys-Phe(4-NO2)-Arg-Leu-NH2 (T77D mutant) [Shintani 1997]; 0.2 mM for Pro-Thr-Glu-Phe-Phe(4-NO2)-Arg-Leu (T77D mutant) [Shintani 1997]; 0.019 mM for Leu-Ser-Phe(NO2)-Nle-Ala-Leu [Tanaka 1998]; 0.034 mM for Lys-Pro-Ala-Glu-Phe-Phe(4NO2)-Ala-Leu [Tanaka 1998]; 0.011 mM for Leu-Ser-Phe(p-NO2)-Nle-Ala-Leu (pH 3.95, 37°C, wild-type enzyme) [Okoniewska 2000]; 0.04 mM for Leu-Ser-Phe(p-NO2)-Nle-Ala-Leu (pH 3.95, 37°C, mutant enzyme G76A) [Okoniewska 2000]; 0.041 mM for Leu-Ser-Phe(p-NO2)-Nle-Ala-Leu (pH 3.95, 37°C, mutant enzyme G76S) [Okoniewska 2000]; 0.043 mM for Lys-Pro-Ala-Glu-Phe-Phe(p-NO2)-Ala-Leu (pH 2.1, 37°C, wild-type enzyme) [Okoniewska 2000]; 0.044 mM for Leu-Ser-Phe(p-NO2)-Nle-Ala-Leu (pH 3.95, 37°C, mutant enzyme G76V) [Okoniewska 2000]; 0.071 mM for Lys-Pro-Ala-Glu-Phe-Phe(p-NO2)-Ala-Leu (pH 2.1, 37°C, mutant enzyme G76V) [Okoniewska 2000]; 0.085 mM for Lys-Pro-Ala-Glu-Phe-Phe(p-NO2)-Ala-Leu (pH 2.1, 37°C, mutant enzyme G76S) [Okoniewska 2000]; 0.098 mM for Lys-Pro-Ala-Glu-Phe-Phe(p-NO2)-Ala-Leu (pH 2.1, 37°C, mutant enzyme G76A) [Okoniewska 2000]; 0.015 mM for LSF(NO2)-Nle-AL (pH 3.95, 37°C, mutant enzyme DELTA240-246/+GD) [Tanaka 2001]; 0.018 mM for LSF(NO2)-Nle-AL (pH 3.95, 37°C, mutant enzyme G2C/L167C) [Tanaka 2001]; 0.019 mM for LSF(NO2)-Nle-AL (pH 3.95, 37°C, wild-type enzyme) [Tanaka 2001]; 0.028 mM for LSF(NO2)-Nle-AL (pH 3.95, 37°C, mutant enzyme G2S/D3Y) [Tanaka 2001]; 0.028 mM for LSF(NO2)-Nle-AL (pH 3.95, 37°C, mutant enzyme G2S/D3Y/L10M/T12A/E13S) [Tanaka 2001]; 0.031 mM for LSF(NO2)-Nle-AL (pH 3.95, 37°C, mutant enzyme S46K/D52N/N54K/Q55R/D60K/S196R/D200G/E202K) [Tanaka 2001]
KM in Sus scrofa: 0.034 mM for KPAEFF(NO2)AL (pH 3.95, 37°C, wild-type enzyme) [Tanaka 2001]; 0.041 mM for LSF(NO2)-Nle-AL (pH 3.95, 37°C, mutant enzyme L10M/T12A/E13S) [Tanaka 2001]; 0.057 mM for KPAEFF(NO2)AL (pH 3.95, 37°C, mutant enzyme S46K/D52N/N54K/Q55R/D60K/S196R/D200G/E202K) [Tanaka 2001]; 0.065 mM for KPAEFF(NO2)AL (pH 3.95, 37°C, mutant enzyme L10M/T12A/E13S) [Tanaka 2001]; 0.07 mM for KPAEFF(NO2)AL (pH 3.95, 37°C, mutant enzyme DELTA240-246/+GD) [Tanaka 2001]; 0.075 mM for KPAEFF(NO2)AL (pH 3.95, 37°C, mutant enzyme G2S/D3Y) [Tanaka 2001]; 0.08 mM for KPAEFF(NO2)AL (pH 3.95, 37°C, mutant enzyme G2C/L167C) [Tanaka 2001]; 0.083 mM for KPAEFF(NO2)AL (pH 3.95, 37°C, mutant enzyme G2S/D3Y/L10M/T12A/E13S) [Tanaka 2001]; 0.0051 mM for KPILF(NO2)RL (pH 3.5, 25°C, mutant enzyme T222V) [Galea 2000]; 0.0052 mM for KPILF(NO2)RL (pH 3.5, 25°C, mutant enzyme T222V/E287M) [Galea 2000]; 0.0062 mM for KPILF(NO2)RL (pH 3.5, 25°C, mutant enzyme F111T/L112F/E287M) [Galea 2000]; 0.0064 mM for KPILF(NO2)RL (pH 3.5, 25°C, mutant enzyme F111T/L112F/T222V/E287M) [Galea 2000]; 0.0081 mM for KPILF(NO2)RL (pH 3.5, 25°C, wild-type enzyme) [Galea 2000]; 0.0082 mM for KPILF(NO2)RL (pH 3.5, 25°C, mutant enzyme F111T/L112F) [Galea 2000]; 0.0093 mM for KPILF(NO2)RL (pH 3.5, 25°C, mutant enzyme E287M) [Galea 2000]; 0.011 mM for KPIEF(NO2)RL (pH 3.5, 25°C, mutant enzyme F111T/L112F/T222V/E287M) [Galea 2000]; 0.011 mM for KPIEF(NO2)RL (pH 3.5, 25°C, mutant enzyme T222V/E287M) [Galea 2000]; 0.013 mM for KPPEF(NO2)RL (pH 3.5, 25°C, mutant enzyme F111T/L112F/T222V/E287M) [Galea 2000]; 0.015 mM for KPIQF(NO2)RL (pH 3.5, 25°C, mutant enzyme F111T/L112F/T222V/E287M) [Galea 2000]; 0.018 mM for KPIEF(NO2)RL (pH 3.5, 25°C, mutant enzyme F111T/L112F/E287M) [Galea 2000]; 0.019 mM for KPIEF(NO2)RL (pH 3.5, 25°C, mutant enzyme F111T/L112F) [Galea 2000]; 0.02 mM for KPIQF(NO2)RL (pH 3.5, 25°C, mutant enzyme T222V) [Galea 2000]; 0.02 mM for KPIEF(NO2)RL (pH 3.5, 25°C, mutant enzyme T222V) [Galea 2000]; 0.024 mM for KPIEF(NO2)RL (pH 3.5, 25°C, mutant enzyme E287M) [Galea 2000]; 0.024 mM for KPPEF(NO2)RL (pH 3.5, 25°C, mutant enzyme F111T/L112F) [Galea 2000]; 0.024 mM for KPPEF(NO2)RL (pH 3.5, 25°C, mutant enzyme F111T/L112F/E287M) [Galea 2000]; 0.027 mM for KPPEF(NO2)RL (pH 3.5, 25°C, mutant enzyme T222V/E287M) [Galea 2000]; 0.03 mM for KPIKF(NO2)RL (pH 3.5, 25°C, mutant enzyme F111T/L112F/T222V/E287M) [Galea 2000]; 0.034 mM for KPIQF(NO2)RL (pH 3.5, 25°C, mutant enzyme F111T/L112F) [Galea 2000]; 0.034 mM for KPIQF(NO2)RL (pH 3.5, 25°C, mutant enzyme F111T/L112F/E287M) [Galea 2000]

References:
[Lin 1995] Lin, X.; Tang, J. Rearranging pepsinogen and pepsin by protein engineering (1995), Adv. Exp. Med. Biol., 362, 33-40.
[Fruton 1971] Fruton, J.S. Pepsin (1971), The Enzymes, 3rd Ed. (Boyer, P. D. , ed. ), 3, 119-164.
[Ryle 1984] Ryle, A.P. Pepsins, gastricsins and their zymogens (1984), Methods Enzym. Anal. , 3rd Ed. (Bergmeyer, H. U. , ed. ), 5, 228-238.
[Cooper 1990] Cooper, J.B.; Khan, G.; Taylor, G.; Tickle, I.J.; Blundell, T.L. X-ray analyses of aspartic proteinases. II. Three-dimensional structure of the hexagonal crystal form of porcine pepsin at 2.3 A resolution (1990), J. Mol. Biol., 214, 199-222.
[Dunn 1984] Dunn, B.M.; Fink, A.L. Cryoenzymology of porcine pepsin (1984), Biochemistry, 23, 5241-5247.
[Rajagopalan 1966] Rajagopalan, T.G.; Moore, S.; Stein, W.H. Pepsin from pepsinogen. Preparation and properties (1966), J. Biol. Chem., 241, 4940-4950.
[Lee 1967] Lee, D.; Ryle, A.P. Pepsin D. A minor component of commercial pepsin preparations (1967), Biochem. J., 104, 742-748.
[Inouye 1967] Inouye, K.; Fruton, J.S. Studies on the specificity of pepsin (1967), Biochemistry, 6, 1765-1777.
[Bohak 1969] Bohak, Z. Purification and characterization of chicken pepsinogen and chicken pepsin (1969), J. Biol. Chem., 244, 4638-4648.
[Hunkapiller 1972] Hunkapiller, M.W.; Richards, J.H. Studies on the catalytic mechanism of pepsin using a new synthetic substrate (1972), Biochemistry, 11, 2829-2839.
[Moravek 1973] Moravek, L.; Kostka, V. Isolation and characterization of cyanogen bromide fragments of hog pepsin (1973), Collect. Czech. Chem. Commun., 38, 304-316.
[Abu-Erreish 1974] Abu-Erreish, G.M.; Peanasky, R.J. Pepsin inhibitors from Ascaris lumbricoides. Isolation, purification, and some properties (1974), J. Biol. Chem., 249, 1558-1565.
[Pohl 1984] Pohl, J.; Zaoral, M.; Jindra, A.; Kostka, V. Purification of pepsins and cathepsin D by affinity chromatography on Sepharose 4B with an immobilized synthetic inhibitor (1984), Anal. Biochem., 139, 265-271.
[Sielecki 1990] Sielecki, A.R.; Fedorov, A.A.; Boodhoo, A.; Andreeva, N.S.; James, M.N. Molecular and crystal structures of monoclinic porcine pepsin refined at 1.8 A resolution (1990), J. Mol. Biol., 214, 143-170.
[Lin 1989] Lin, X.l.; Wong, R.N.S.; Tang, J. Synthesis, purification, and active site mutagenesis of recombinant porcine pepsinogen (1989), J. Biol. Chem., 264, 4482-4489.
[Shintani 1997] Shintani, T.; NOmura, K.; Ichishima, E. Engineering of porcine pepsin. Alteration of S1 substrate specificity of pepsin to those of fungal aspartic proteinases by site-directed mutagenesis (1997), J. Biol. Chem., 272, 18855-18861.
[Chen 1975] Chen, K.C.S.; Tao, N.; Tang, J. Primary structure of porcine pepsin. I. Purification and placement of cyanogen bromide fragments and the amino acid sequence of fragment CB5 (1975), J. Biol. Chem., 250, 5068-5075.
[Marciniszyn 1975] Marciniszyn, J.; Sepulveda, P.; Huang, W.Y.; Lanier, J.P. Primary structure of porcine pepsin. II. Amino acid sequence of two cyanogen bromide fragments, CB3 and CB4 (1975), J. Biol. Chem., 250, 5076-5081.
[Tanaka 1998] Tanaka, T.; Teo, K.S.L.; Lamb, K.M.; Harris, L.J.; Yada, R.Y. Effect of replacement of the conserved Tyr75 on the catalytic properties of porcine pepsin A (1998), Protein Pept. Lett., 5, 19-26.
[James 1986] James, M.N.G.; Sielecki, A.R. Molecular structure of an aspartic proteinase zymogen, porcine pepsinogen, at 1.8 A resolution (1986), Nature, 319, 33-38.
[Petersen 1998] Petersen, J.F.W.; Chernaia, M.M.; Rao-Naik, C.; Zalatoris, J.L.; Dunn, B.M.; James, M.N.G. X-ray crystallographic studies of the complex between porcine pepsin and the aspartic proteinase inhibitor PI-3 from the nematode Ascaris suum (1998), Adv. Exp. Med. Biol., 436, 391-395.
[Okoniewska 2000] Okoniewska, M.; Tanaka, T.; Yada, R.Y. The pepsin residue glycine-76 contributes to active-site loop flexibility and participates in catalysis (2000), Biochem. J., 349, 169-177.
[Campos 2003] Campos, L.A.; Sancho, J. The active site of pepsin is formed in the intermediate conformation dominant at mildly acidic pH (2003), FEBS Lett., 538, 89-95.
[Frydlova 2004] Frydlova, J.; Kucerova, Z.; Ticha, M. Affinity chromatography of porcine pepsin and pepsinogen using immobilized ligands derived from the specific substrate for this enzyme (2004), J. Chromatogr. B, 800, 109-114.
[Ng 2000] Ng, K.K.S.; Petersen, J.F.W.; Cherney, M.M.; Garen, C.; Zalatoris, J.J.; Rao-Naik, C.; Dunn, B.M.; Martzen, M.R.; Peanasky, R.J.; James, M.N.G. Structural basis for the inhibition of porcine pepsin by Ascaris pepsin inhibitor-3 (2000), Nat. Struct. Biol., 7, 653-657.
[Tanaka 2001] Tanaka, T.; Yada, R.Y. N-terminal portion acts as an initiator of the inactivation of pepsin at neutral pH (2001), Protein Eng., 14, 669-674.
[Galea 2000] Galea, C.A.; Dalrymple, B.P.; Kuypers, R.; Blakeley, R. Modification of the substrate specificity of porcine pepsin for the enzymatic production of bovine hide gelatin (2000), Protein Sci., 9, 1947-1959.
[Kesavulu 2005] Kesavulu, M.M.; Ramasubramanian, S.; Suguna, K. Effect of dimethyl sulphoxide on the crystal structure of porcine pepsin (2005), Biochem. Biophys. Res. Commun., 331, 1510-1514.
[Ticu 2004] Ticu, E.L.; Vercaigne-Marko, D.; Huma, A.; Artenie, V.; Toma, O.; Guillochon, D. A kinetic study of bovine haemoglobin hydrolysis by pepsin immobilized on a functionalized alumina to prepare hydrolysates containing bioactive peptides (2004), Biotechnol. Appl. Biochem., 39, 199-208.
[Yoshimasu 2004] Yoshimasu, M.A.; Tanaka, T.; Ahn, J.; Yada, R.Y. Effect of N-linked glycosylation on the aspartic proteinase porcine pepsin expressed from Pichia pastoris (2004), Glycobiology, 14, 417-429.
[Takagi 2005] Takagi, K.; Teshima, R.; Okunuki, H.; Itoh, S.; Kawasaki, N.; Kawanishi, T.; Hayakawa, T.; Kohno, Y.; Urisu, A.; Sawada, J. Kinetic analysis of pepsin digestion of chicken egg white ovomucoid and allergenic potential of pepsin fragments (2005), Int. Arch. Allergy Immunol., 136, 23-32.
[Carlsen 2004] Carlsen, C.U.; Skibsted, L.H. Myoglobin species with enhanced prooxidative activity is formed during mild proteolysis by pepsin (2004), J. Agric. Food Chem., 52, 1675-1681.
[Kopper 2004] Kopper, R.A.; Odum, N.J.; Sen, M.; Helm, R.M.; Steve Stanley, J.; Wesley Burks, A. Peanut protein allergens: gastric digestion is carried out exclusively by pepsin (2004), J. Allergy Clin. Immunol., 114, 614-618.
[Zhu 2006] Zhu, H.; Hart, C.A.; Sales, D.; Roberts, N.B. Bacterial killing in gastric juice - effect of pH and pepsin on Escherichia coli and Helicobacter pylori (2006), J. Med. Microbiol., 55, 1265-1270.
[Dee 2006] Dee, D.; Pencer, J.; Nieh, M.P.; Krueger, S.; Katsaras, J.; Yada, R.Y. Comparison of solution structures and stabilities of native, partially unfolded and partially refolded pepsin (2006), Biochemistry, 45, 13982-13992.
[Sinkovits 2007] Sinkovits, A.F.; Bryksa, B.C.; Tanaka, T.; Yada, R.Y. Understanding the structure-function role of specific catalytic residues in a model food related enzyme: Pepsin (2007), Enzyme Microb. Technol., 40, 1175-1180.
[Frydlova 2008] Frydlova, J.; Kucerova, Z.; Ticha, M. Interaction of pepsin with aromatic amino acids and their derivatives immobilized to sepharose (2008), J. Chromatogr. B, 863, 135-140.
[Simon 2007] Simon, L.M.; Kotorman, M.; Szabo, A.; Nemcsok, J.; Laczko, I. The effects of organic solvent/water mixtures on the structure and catalytic activity of porcine pepsin (2007), Proc. Biochem., 42, 909-912.
[Kageyama 2010] Kageyama, H.; Ueda, H.; Tezuka, T.; Ogasawara, A.; Narita, Y.; Kageyama, T.; Ichinose, M. Differences in the P1' substrate specificities of pepsin A and chymosin (2010), J. Biochem., 147, 167-174.
[Filuszova 2009] Filuszova, M.; Kucerova, Z.; Ticha, M. Peptide inhibitor modified magnetic particles for pepsin separation (2009), J. Sep. Sci., 32, 2017-2021.
[Dee 2010] Dee, D.R.; Yada, R.Y. The prosegment catalyzes pepsin folding to a kinetically trapped native state (2010), Biochemistry, 49, 365-371.
[Dee 2009] Dee, D.R.; Filonowicz, S.; Horimoto, Y.; Yada, R.Y. Recombinant prosegment peptide acts as a folding catalyst and inhibitor of native pepsin (2009), Biochim. Biophys. Acta, 1794, 1795-1801.
[Emmambux 2009] Emmambux, M.N.; Taylor, J.R. Properties of heat-treated sorghum and maize meal and their prolamin proteins (2009), J. Agric. Food Chem., 57, 1045-1050.
[de Luis 2010] de Luis, R.; Lavilla, M.; Sanchez, L.; Calvo, M.; Perez, M.D. Pepsin degradation of Cry1A(b) protein purified from genetically modified maize (Zea mays) (2010), J. Agric. Food Chem., 58, 2548-2553.
[Benjakul 2010] Benjakul, S.; Thiansilakul, Y.; Visessanguan, W.; Roytrakul, S.; Kishimura, H.; Prodpran, T.; Meesane, J. Extraction and characterisation of pepsin-solubilised collagens from the skin of bigeye snapper (Priacanthus tayenus and Priacanthus macracanthus) (2010), J. Sci. Food Agric., 90, 132-138.
[Dee 2011] Dee, D.R.; Myers, B.; Yada, R.Y. Dynamics of thermodynamically stable, kinetically trapped, and inhibitor-bound states of pepsin (2011), Biophys. J., 101, 1699-1709.
[Kubota 2010] Kubota, K.; Metoki, Y.; Athauda, S.B.; Shibata, C.; Takahashi, K. Stability profiles of nepenthesin in urea and guanidine hydrochloride: comparison with porcine pepsin A (2010), Biosci. Biotechnol. Biochem., 74, 2323-2326.
[Qian 2017] Qian, J.; Ito, S.; Satoh, J.; Geng, H.; Tanaka, K.; Hattori, S.; Kojima, K.; Takita, T.; Yasukawa, K. The cleavage site preference of the porcine pepsin on the N-terminal alpha1 chain of bovine type I collagen a focal analysis with mass spectrometry (2017), Biosci. Biotechnol. Biochem., 81, 514-522 .
[Miura 2016] Miura, Y.; Suzuki-Matsubara, M.; Kageyama, T.; Moriyama, A. Structure, molecular evolution, and hydrolytic specificities of largemouth bass pepsins (2016), Comp. Biochem. Physiol. B, 192, 49-59 .
[Luo 2018] Luo, Q.; Chen, D.; Boom, R.M.; Janssen, A.E.M. Revisiting the enzymatic kinetics of pepsin using isothermal titration calorimetry (2018), Food Chem., 268, 94-100 .
[Li 2018] Li, C.; Huang, Z.; Dong, L.; Liu, X. Improvement of enzymological properties of pepsin by chemical modification with chitooligosaccharides (2018), Int. J. Biol. Macromol., 118, 216-227 .
[Ying 2015] Ying, M.; Huang, F.; Ye, H.; Xu, H.; Shen, L.; Huan, T.; Huang, S.; Xie, J.; Tian, S.; Hu, Z.; He, Z.; Lu, J.; Zhou, K. Study on interaction between curcumin and pepsin by spectroscopic and docking methods (2015), Int. J. Biol. Macromol., 79, 201-208 .
[Li 2016] Li, X.; Geng, M. Probing the binding of procyanidin B3 to trypsin and pepsin A multi-technique approach (2016), Int. J. Biol. Macromol., 85, 168-178 .
[He 2016] He, J.; Ma, X.; Wang, Q.; Huang, Y.; Li, H. Probing the interaction between acotiamide hydrochloride and pepsin by multispectral methods, electrochemical measurements, and docking studies (2016), J. Biochem. Mol. Toxicol., 30, 350-359 .
[Qian 2016] Qian, J.; Okada, Y.; Ogura, T.; Tanaka, K.; Hattori, S.; Ito, S.; Satoh, J.; Takita, T.; Yasukawa, K. Kinetic analysis of the digestion of bovine type I collagen telopeptides with porcine pepsin (2016), J. Food Sci., 81, C27-C34 .
[Xiang 2016] Xiang, Y.; Song, J.; Zhang, Y.; Yang, D.C.; Guan, Z.; He, Y.H. Enzyme-catalyzed asymmetric domino thia-Michael/aldol condensation using pepsin (2016), J. Org. Chem., 81, 6042-6048 .
[Jones 2016] Jones, R.G.; Martino, A. Linear models of ovine IgG1 and IgG2 subclasses and predicted pepsin cleavage sites (2016), J. Pharm. Biomed. Anal., 117, 150-154 .
[Mune Mune 2017] Mune Mune, M.A.; Minka, S.R. Production and characterization of cowpea protein hydrolysate with optimum nitrogen solubility by enzymatic hydrolysis using pepsin (2017), J. Sci. Food Agric., 97, 2561-2568 .
[Elbarbary 2019] Elbarbary, H.A.; Ejima, A.; Sato, K. Generation of antibacterial peptides from crude cheese whey using pepsin and rennet enzymes at various pH conditions (2019), J. Sci. Food Agric., 99, 555-563 .
[Gtari 2017] Gtari, W.; Bey, H.; Aschi, A.; Bitri, L.; Othman, T. Impact of macromolecular crowding on structure and properties of pepsin and trypsin (2017), Mater. Sci. Eng. C, 72, 98-105 .
[Wang 2017] Wang, J.; Bai, T.; Ma, Y.; Ma, H. Effect of high-pressure treatment on catalytic and physicochemical properties of pepsin (2017), Molecules, 22, 1659 .
[Zeng 2015] Zeng, H.J.; Yang, R.; Liang, H.; Qu, L.B. Molecular interactions of flavonoids to pepsin Insights from spectroscopic and molecular docking studies (2015), Spectrochim. Acta A. Mol. Biomol. Spectrosc., 151, 576-590 .
[Li 2015] Li, L.; Yang, D.; Guan, Z.; He, Y. Pepsin-catalyzed direct asymmetric aldol reactions for the synthesis of vicinal diol compounds (2015), Tetrahedron, 71, 1659-1667 .